Paraphaeosphaeria sp. isolate C-XB-J-1 ParF (parF), ParG (parG), ParB (parB), ParH (parH), ParI (parI), ParD (parD), ParE (parE), ParJ (parJ), ParA (parA), and ParC (parC) genes, complete cds biosynthetic gene cluster (FunBGCs FBGC00787)

Organism: Paraphaeosphaeria sp. C-XB-J-1

Genes, in cluster order
- parF (XPR29127.1; 524 aa, -): FAD-linked oxidoreductase ParF
- parG (XPR29128.1; 341 aa, +): UbiA-like prenyltransferase ParG
- parT (533 aa, +): major facilitator superfamily transporter ParT
- parB (XPR29129.1; 328 aa, +): decarboxylase ParB
- parR (744 aa, -): transcription factor ParR
- parH (XPR29130.1; 511 aa, -): cytochrome P450 monooxygenase ParH
- parI (XPR29131.1; 444 aa, +): acetyltransferase ParI
- parD (XPR29132.1; 332 aa, -): short-chain dehydrogenase/reductase ParD
- parE (XPR29133.1; 261 aa, +): cupin domain-containing protein ParE
- parJ (XPR29134.1; 255 aa, -): terpene cyclase ParJ
- parA (XPR29135.1; 1786 aa, +): polyketide synthase ParA
- parC (XPR29136.1; 544 aa, +): cytochrome P450 monooxygenase ParC

References: PMID 38604017